Reaction catalysed:
- (2E,6E,10E)-geranylgeranyl diphosphate = (R)-cembrene A + diphosphate
Rhea reactions: (2E,6E,10E)-geranylgeranyl diphosphate = (R)-cembrene A + diphosphate (RHEA:42996)
Cofactors recorded on its proteins: Mg(2+) (1)

Swiss-Prot proteins (1 in 1 organisms):
- Streptomyces sp: dtcycB (M1VDX3)

This is EC 4.2.3.150, cembrene A synthase.
Class: Lyases (EC 4.-.-.-) > Carbon-oxygen lyases (EC 4.2.-.-) > Acting on phosphates (EC 4.2.3.-)
Comments:
- Isolated from the bacterium Streptomyces sp. SANK 60404.
- This trifunctional enzyme also produces (R)-nephthenol and (1S,4E,8E,12E)-2,2,5,9,13-pentamethylcyclopentadeca-4,8,12-trien-1-ol (cf. EC 4.2.3.149 and EC 4.2.3.151).
